mogroside IV + UDP-alpha-D-glucose = mogroside V + UDP + H(+)
Rhea reaction RHEA:81935

Left side:
- mogroside IV: CHEBI:230514; formula C54H92O24, charge 0; SMILES C[C@H](CC[C@@H](O[C@@H]1O[C@H](CO)[C@@H](O)[C@H](O)[C@H]1O[C@@H]1O[C@H](CO)[C@@H](O)[C@H](O)[C@H]1O)C(C)(C)O)[C@H]1CC[C@@]2(C)[C@@H]3CC=C4[C@@H](CC[C@H](O[C@@H]5O[C@H](CO[C@@H]6O[C@H](CO)[C@@H](O)[C@H](O)[C@H]6O)[C@@H](O)[C@H](O)[C@H]5O)C4(C)C)[C@]3(C)[C@H](O)C[C@]12C
- UDP-alpha-D-glucose [UDP-α-D-glucose(2−)]: CHEBI:58885; formula C15H22N2O17P2, charge -2; SMILES O=c1ccn([C@@H]2O[C@H](COP(=O)([O-])OP(=O)([O-])O[C@H]3O[C@H](CO)[C@@H](O)[C@H](O)[C@H]3O)[C@@H](O)[C@H]2O)c(=O)[nH]1
Right side:
- mogroside V: CHEBI:229959; formula C60H102O29, charge 0; SMILES C[C@H](CC[C@@H](O[C@@H]1O[C@H](CO[C@@H]2O[C@H](CO)[C@@H](O)[C@H](O)[C@H]2O)[C@@H](O)[C@H](O)[C@H]1O[C@@H]1O[C@H](CO)[C@@H](O)[C@H](O)[C@H]1O)C(C)(C)O)[C@H]1CC[C@@]2(C)[C@@H]3CC=C4[C@@H](CC[C@H](O[C@@H]5O[C@H](CO[C@@H]6O[C@H](CO)[C@@H](O)[C@H](O)[C@H]6O)[C@@H](O)[C@H](O)[C@H]5O)C4(C)C)[C@]3(C)[C@H](O)C[C@]12C
- UDP [UDP(3−)]: CHEBI:58223; formula C9H11N2O12P2, charge -3; SMILES O=c1ccn([C@@H]2O[C@H](COP(=O)([O-])OP(=O)([O-])[O-])[C@@H](O)[C@H]2O)c(=O)[nH]1
- H(+) [hydron]: CHEBI:15378; formula H, charge 1; SMILES [H+]
Reaction SMILES (left to right): [H][C@@]12CC=C3C(C)(C)[C@@H](O[C@@H]4O[C@H](CO[C@@H]5O[C@H](CO)[C@@H](O)[C@H](O)[C@H]5O)[C@@H](O)[C@H](O)[C@H]4O)CC[C@@]3([H])[C@]1(C)[C@H](O)C[C@@]1(C)[C@@]2(C)CC[C@]1([H])[C@H](C)CC[C@@H](O[C@@H]1O[C@H](CO)[C@@H](O)[C@H](O)[C@H]1O[C@@H]1O[C@H](CO)[C@@H](O)[C@H](O)[C@H]1O)C(C)(C)O.O=C1C=CN([C@@H]2O[C@H](COP(=O)([O-])OP(=O)([O-])O[C@H]3O[C@H](CO)[C@@H](O)[C@H](O)[C@H]3O)[C@@H](O)[C@H]2O)C(=O)N1>>[H][C@@]12CC=C3C(C)(C)[C@@H](O[C@@H]4O[C@H](CO[C@@H]5O[C@H](CO)[C@@H](O)[C@H](O)[C@H]5O)[C@@H](O)[C@H](O)[C@H]4O)CC[C@@]3([H])[C@]1(C)[C@H](O)C[C@@]1(C)[C@@]2(C)CC[C@]1([H])[C@H](C)CC[C@@H](O[C@@H]1O[C@H](CO[C@@H]2O[C@H](CO)[C@@H](O)[C@H](O)[C@H]2O)[C@@H](O)[C@H](O)[C@H]1O[C@@H]1O[C@H](CO)[C@@H](O)[C@H](O)[C@H]1O)C(C)(C)O.O=C1C=CN([C@@H]2O[C@H](COP(=O)([O-])OP(=O)([O-])[O-])[C@@H](O)[C@H]2O)C(=O)N1.[H+]
Status: approved, chemically balanced.

Enzymes curated in Swiss-Prot (2 proteins, 1 organisms):
- Siraitia grosvenorii (Monk's fruit) (Momordica grosvenorii): UGT94-289-3, Mogroside IIIx synthase (P0DO67; physiological direction left-to-right; experimental; PMID:27821754, PMID:36248741, PMID:37375251); UGT94-289-1, Mogroside IIIx synthase (P0DO71; physiological direction left-to-right; experimental; PMID:27821754)

Literature: PMID:27821754
